Organism: Aspergillus nidulans (strain FGSC A4 / ATCC 38163 / CBS 112.46 / NRRL 194 / M139) (Emericella nidulans)

Sub-pathway: formate from formaldehyde (glutathione route)
Step 1 of 3: Putative glutathione-dependent formaldehyde-activating enzyme, gene AN11015, UniProt C8VDQ3, EC 4.4.1.22
  S-(hydroxymethyl)glutathione = glutathione + formaldehyde [RHEA:22488]
  Cofactors: Zn(2+)
  Function: Catalyzes the condensation of formaldehyde and glutathione to S-hydroxymethylglutathione.
  Evidence for the pathway: by sequence model

Pathway: formaldehyde degradation (one-carbon metabolism) in Aspergillus nidulans (strain FGSC A4 / ATCC 38163 / CBS 112.46 / NRRL 194 / M139) (Emericella nidulans).
